One lipid class (a kind of Globoside Para-Forssman), from SwissLipids.
SMILES: [C@H]([C@@H](CCCCCCCCCCCCCCC)O)(NC(=O)*)CO[C@@H]1O[C@@H]([C@@H](O[C@@H]2O[C@@H]([C@H](O[C@@H]3[C@@H]([C@@H](O[C@H]4[C@@H]([C@H]([C@@H](O)[C@H](O4)CO)O[C@H]5[C@@H]([C@H]([C@@H](O)[C@H](O5)CO)O)NC(C)=O)NC(C)=O)[C@H]([C@@H](CO)O3)O)O)[C@@H]([C@H]2O)O)CO)[C@@H]([C@H]1O)O)CO

Together, these records describe Globoside Para-Forssman (d18:0).